neoxanthin biosynthesis

Organism: Arabidopsis thaliana
Source: AraCyc PMN 17

Reaction steps:
1. violaxanthin <=> trans-neoxanthin (EC 5.3.99.9; RXN1F-155)
   enzyme: neoxanthin synthase non-catalytic putative component, encoded by ABA4 (AT1G67080); located in chloroplast membrane; evidence: PMID 17470058. Note: The ABA4 protein appears to play a role in trans-neoxanthin production based on analyses of aba4 mutants. However, attempts to demonstrate enzymatic activity for ABA4 in vitro were unsuccessful, and ABA4 does not possess any known enzymatically active domains [PMID 17470058]. It is therefore possible that ABA4 does not directly catalyze the formation of trans-neoxanthin, or perhaps additional accessory proteins must interact with ABA4 to allow it to function in vitro [PMID 17470058]. ABA4 does have four predicted transmembrane helices that indicate some potential structural similarity between ABA4 and the rhodopsin apoprotein which binds to the structurally-related compound 11-cis-Retinal, and aba4 mutants have elevated levels of "trans-violaxanthin and cis-violaxanthin, as well as reduced levels of "trans-neoxanthin and cis-neoxanthin [PMID 17470058]. Conversely, overexpression of ABA4 increases the levels of trans-neoxanthin and cis-neoxanthin [PMID 17470058]. Nevertheless, no evidence of catalytic activity for ABA4 has been detected thus far [PMID 17470058]. ABA4 transcripts are expressed throughout Arabidopsis plants and do not change appreciably in response to drought stress, but mutant analyses indicate that ABA4 may play a role in protecting plants from water deficits [PMID 17470058]. Proteins similar to ABA4 have been identified by sequence homology in other plants and they all seem to possess chloroplast signal peptides. Putative orthologs in cyanobacteria that lack a signal peptide have also been found [PMID 17470058]. Further work will be required to determine if any of these proteins have neoxanthin synthase activity alone or in a novel enzymatic complex.
2. trans-neoxanthin => 9'-cis-neoxanthin (EC 5.2.1; RXN-8074)
   no enzyme is linked to this step in the database

Genes (1): ABA4

Identifier: PWY-6809
Pathway class: C40 Carotenoid Biosynthesis
Part of: superpathway of carotenoid biosynthesis in plants
Linked pathways: violaxanthin -> violaxanthin, antheraxanthin and zeaxanthin interconversion; β-carotene -> β-carotene biosynthesis
References: PMID 15012246, 20582313, 11094161, 32181334

Summary:
General Background Carotenoids are isoprenoid pigments in the yellow to red color range. They have conjugated double bond chains of varying length with varying substituents, which determines their light absorption spectrum. They are produced by photosynthetic organisms and some non-photosynthetic fungi and bacteria. Animals, including humans, cannot synthesize carotenoids, although they are an essential source of retinoids and vitamin A. Carotenoids have diverse functions that include participation in photosynthetic light-harvesting complexes, serving as antioxidants, virulence factors, and modulation of membrane function. In photosynthetic organisms carotenoids provide protection against photooxidative stress through energy-dissipation of excess light absorbed by the antenna pigments as well as light-harvest. The prominent lutein, as well as zeaxanthin, are involved in the reduction of cataract and macular degeneration; others are exploited as coloring agents in flowers and fruits to attract pollinators (and in industry as food colorant) and agents of seed dispersal. Carotenoids serve as precursors for the plant growth hormone abscisic acid and vitamin A (for a succinct review of the applications of carotenoids, see [PMID 15012246]). In addition, they may be cleaved to apocarotenoids, whose functions include serving as a cofactor for light-sensing proteins, acting as hormones, or acting as antifungals. Carotenoids have been the subject of metabolic pathway engineering studies because microbial carotenoid production is environmentally preferable to chemical synthesis. Over 700 carotenoids have been identified. The two main structural classes of carotenoids are the carotenes and the xanthophylls, which are composed of hydrocarbons and oxygenated hydrocarbons, respectively. Most carotenoids have a C40 chain length derived from the symmetric precursor 15-cis-phytoene (see pathway neurosporene biosynthesis). 15-cis-phytoene is derived from geranylgeranyl pyrophosphate, which is in turn derived from (2E,6E)-farnesyl pyrophosphate and isopentenyl pyrophosphate (see pathway geranylgeranyl pyrophosphate biosynthesis). Larger, C50 carotenoids also occur in nature and appear to be derived from the addition of two isoprene units to a C40 carotenoid. Biosynthetic intermediates and novel bacterial genes involved in C50 carotenoid biosynthesis have been identified and biosynthetic pathways postulated in only a few organisms (as in [PMID 11511870, 11432736, 17008032, 20802040, 25712483]). Smaller, C30 carotenoids have also been found in plants and microorganisms. In microorganisms they appear to be synthesized by a distinct C30 pathway, whereas in plants they appear to result from cleavage of C40 carotenoids. 4,4'-diaponeurosporene is a bacterial C30 carotenoid derived from (2E,6E)-farnesyl pyrophosphate. It is an intermediate in the biosynthesis of the secondary metabolite staphyloxanthin in Staphylococcus aureus (see pathway staphyloxanthin biosynthesis). 4,4'-diaponeurosporene has also been identified in a few other bacteria [PMID 20303609, 9297464]. Genes encoding the enzymes of carotenoid biosynthesis have been cloned from many plants, cyanobacteria and other microorganisms ([PMID 20582313, 11511870, 18535920, 17257797, 17912511, 12730708]. Extensive comparative genomics analysis of microbial carotenoid biosynthetic proteins has shown new phylogenetic and evolutionary patterns of these pigments that had not been found in previous, more limited, analyses [PMID 20582313]. About This Pathway Neoxanthin is an allenic xanthophyll recognized as the last product of carotenoid synthesis in green plants [PMID 11029576]. Neoxanthin is believed to play two key roles: i) it is a part of the light-harvesting complex (LHC) ii) it is a precursor to the plant growth hormone abscisic acid (ABA) [PMID 11094161]. Loss of neoxanthin in parasitic plants like Cuscuta, and its impact on LHC, is under investigations [PMID 14610095]. Neoxanthin synthase catalyzes the conversion of the di-epoxidated precursor violaxanthin into trans-neoxanthin. The enzyme has been isolated from land plants such as Solanum tuberosum (potato) and Solanum lycopersicum (tomato)" [PMID 11029576] and several Chromalveolate algae such as the diatom Phaeodactylum tricornutum [PMID 32181334].
